ITPKC (Homo sapiens): relations recorded in Recon X
The pairs below are inferred automatically from reactions and complexes. Any citations are for those, not for the pair itself.

ITPKC catalyses a step that follows the step catalysed by PLCB3 [PMID 1333955, 1374290, 1376928, 1599430, 1644792, 1654894 and 44 more]; PLCB4 [PMID 1333955, 1644792, 1654894, 2167438, 2550068, 2841328 and 36 more]; PLCD1 [PMID 1333955, 1644792, 1654894, 2167438, 2550068, 2841328 and 33 more]; PLCD3 [PMID 1333955, 1644792, 1654894, 2167438, 2550068, 2841328 and 32 more]; PLCD4 [PMID 1644792, 1654894, 2167438, 2906139, 7607669, 7612006 and 21 more]; PLCE1 [PMID 1333955, 1644792, 1654894, 2167438, 2550068, 2841328 and 32 more]; PLCG1 [PMID 1333955, 1644792, 1654894, 2167438, 2550068, 2841328 and 36 more]; PLCG2 [PMID 1333955, 1374290, 1376928, 1599430, 1644792, 1654894 and 45 more]; PLCH1 [PMID 1333955, 1644792, 1654894, 2167438, 2550068, 2841328 and 32 more]; PLCH2 [PMID 1333955, 1644792, 1654894, 2167438, 2550068, 2841328 and 32 more]; PLCL1 [PMID 1644792, 1654894, 2167438, 2906139, 7607669, 7612006 and 19 more]; PLCXD2 [PMID 1644792, 1654894, 2167438, 2906139, 7607669, 7612006 and 19 more]; PLCZ1 [PMID 1333955, 1644792, 1654894, 2167438, 2550068, 2841328 and 32 more].
ITPKC catalyses a step that precedes the step catalysed by INPP5A [PMID 1654894, 2906139, 7721860, 8006039, 8013665, 8383126 and 8 more]; INPP5B [PMID 1654894, 1718960, 2906139, 7721860, 7761412, 8006039 and 16 more]; INPP5D [PMID 1654894, 1718960, 2906139, 7721860, 7761412, 8006039 and 16 more]; INPP5E [PMID 1654894, 2906139, 7721860, 8006039, 8013665, 8530088 and 7 more]; INPPL1 [PMID 1654894, 1718960, 2906139, 7721860, 7761412, 8006039 and 16 more]; SYNJ1 [PMID 1654894, 1718960, 2906139, 7721860, 7761412, 8006039 and 17 more].
ITPKC controls consumption of 1D-myo-inositol 1,4,5-trisphosphate(6-) [PMID 1654894, 2906139, 11085927, 12747803].
ITPKC controls production of 1D-myo-inositol 1,3,4,5-tetrakisphosphate(8-) [PMID 1654894, 2906139, 11085927, 12747803].